Proposed model of the mechanism that mediates the neuroprotective action of ANP on PD cellular model
Atrial Natriuretic Peptide Acts as a Neuroprotective Agent in in Vitro Models of Parkinson’s Disease via Up-regulation of the Wnt/β-Catenin Pathway. Arianna Colini Baldeschi, et al. Front Aging Neurosci. 2018;10:20. PMC5799264, F9

Proposed model of the mechanism that mediates the neuroprotective action of ANP on PD cellular model. In intact midbrain, the balancing between Wnt-ON and Wnt-OFF in mDA is regulated by the microglial/astrocytic component, that produce and release neuroprotective molecules including Wnts, ANP and other NPs. In the in vitro model of PD, 6-OHDA antagonizes the Wnt/β-catenin signaling and shifts the balancing toward the “Wnt OFF” state, leading to the up-regulation of active GSK-3β with a consequent phosphorylation and rapid β-catenin degradation, thus increasing cell death of mDA neuron-like cells. ANP, possibly by a direct interaction with the Frizzled receptor, activates the Wnt/β-catenin signaling cascade, induces β-catenin stabilization and nuclear translocation, up-regulates the survival factors pAKT and DJ-1 and activates transcription of the DA neuron markers Nurr1 and TH, thus leading to survival and protection of mDA neurons. APC, adenomatous polyposis coli; AKT, Serine/Threonine Protein Kinase; β-TrCP, E3 ubiquitin ligase; CK1, casein kinase 1; DKK, Dickkopf; Dvl, Disheveled; GBP, GSK3-binding protein; GSK, glycogen synthase kinase; LRP, LDL receptor-related protein; P, phosphorylation; TCF/LEF1, T-cell factor/lymphoid enhancer factor1.
